Candidate Homo sapiens genes, from OCR of the figure and alias matching: YY1, HSF1, ZBTB10, FAS, LINC00278, AR, ERBB2, CD80, PFKP, EEF2K, MIR635, EGFR

Caption: Targeting transcription factor YY1 for antitumor therapy. (A) DETA-NONOate inhibits YY1 binding to the promoter. (B) Betulinic acid inhibits YY1 through cannabinoid-receptor-dependent disruption of microRNA-27a:ZBTB10. (C) JAC1 targets YY1-mediated JWA/p38 signaling to inhibit tumor proliferation. (D) YY1BM inhibits the interaction between YY1 and the androgen receptor, which in turn decreases expression of eEF2K through the AR signaling pathway. (E) Synthetic peptides with the OPB domain disrupt the regulation of YY1 by competitive binding. (F) Antibody-based inhibition of YY1 through inhibition of the NF-κB signaling pathway. (G) Nucleic-acid-based inhibition of YY1. (H) CRISPR/Cas9 genome editing of YY1. (I) Role of YY1 in immunotherapy based on CAR-T cells. AKT: protein kinase B; AR: androgen receptor; BRD2/4: bromodomain-containing protein 2/4; CAR: chimeric antigen receptor; CAR-T cell: chimeric antigen receptor T cell; CB1: cannabinoid receptor 1; CB2: cannabinoid receptor 2; Cas9: CRISPR-associated protein 9; COX-2: cyclooxygenase 2; DETA-NONOate: diethylenetriamine NONOate; EGFR: epidermal growth factor receptor; eEF2K: eukaryotic elongation factor 2 kinase; ErbB2: erb-b2 receptor tyrosine kinase 2; Fas: Fas death receptor; HSF1: heat shock factor 1; IL-2: Interleukin 2; JWA: ADP ribosylation factor like GTPase 6 interacting protein 5 (ARL6IP5); LINC00278: Y-linked long noncoding RNA 278; NO: nitric oxide; OPB: oncoprotein binding domain; PD-1: programmed death 1; PD-L1: programmed death ligand 1; PFKP: phosphofructokinase, platelet; p38: p38 mitogen-activated protein kinase; sgRNA: single guide RNA; TSA: tumor-specific antigen; TRAIL: tumor necrosis factor related apoptosis-inducing ligand; YY1BM: YY1-blocking micropeptide; ZBTB10: zinc-finger and BTB domain containing 10
Paper: Targeting Transcription Factor YY1 for Cancer Treatment: Current Strategies and Future Directions. Rendy Hosea, et al. Cancers (Basel). 2023 Jul;15(13). PMC10340792, F2
Pathway figure: Targeting transcription factor YY1 for antitumor therapy
